plxna3 (ZFIN:ZDB-GENE-070613-1)
Organism: Danio rerio
Type: Gene Ontology causal activity model

Annotated activities:
- plxna3 has identical protein binding; input plxna3 [physical interaction: PMID 27508400]
- plxna3 acts causally upstream of or within motor neuron axon guidance [mutant phenotype: PMID 23302694]
- plxna3 acts causally upstream of or within axon extension [mutant phenotype: PMID 19059233]
- plxna3 acts causally upstream of or within embryonic skeletal joint morphogenesis [mutant phenotype: PMID 22542598]
- plxna3 acts causally upstream of or within regulation of collateral sprouting in absence of injury [mutant phenotype: PMID 23349787]
- plxna3 acts causally upstream of or within branching morphogenesis of a nerve [mutant phenotype: PMID 17475806]
Other statements:
- plxna3 (located in membrane) [direct assay: PMID 25565389]